# methenyltetrahydromethanopterin cyclohydrolase
KEGG ortholog K01499
Symbol: mch
EC: 3.5.4.27

## Reactions catalysed
- 5,10-Methenyltetrahydromethanopterin + H2O <=> 5-Formyl-5,6,7,8-tetrahydromethanopterin + H+ (R03464)

## Pathways
- Methane metabolism (map00680)
- Metabolic pathways (map01100)
- Microbial metabolism in diverse environments (map01120)
- Carbon metabolism (map01200)

## Modules
- Methanogenesis, CO2 => methane (M00567)

## Functional classification
- Enzymes > 3. Hydrolases > 3.5  Acting on carbon-nitrogen bonds, other than peptide bonds > 3.5.4  In cyclic amidines > 3.5.4.27  methenyltetrahydromethanopterin cyclohydrolase

## Cross-references
- COG: COG3252
- GO: 0018759

## References
- Vorholt JA et al. Distribution of tetrahydromethanopterin-dependent enzymes in methylotrophic bacteria and phylogeny of methenyl tetrahydromethanopterin cyclohydrolases. J Bacteriol 181:5750-7 (1999) doi:10.1128/JB.181.18.5750-5757.1999
